C4 acid pathway in Nicotiana tabacum (Common tobacco)

Class: Photosynthesis

Member: Phosphoenolpyruvate carboxylase, gene PPC, UniProt P27154, EC 4.1.1.31
  oxaloacetate + phosphate = phosphoenolpyruvate + hydrogencarbonate [RHEA:28370]
  Cofactors: Mg(2+)
  Regulation: By light-reversible phosphorylation.
  Location: Cytoplasm
